Pathway: protein glycosylation
Organism: Dichelobacter nodosus (Bacteroides nodosus)

Class: Protein modification

Member: O-glucosyltransferase LpsA, gene lpsA, UniProt P39907, EC 2.4.1.-
  Function: Involved in lipopolysaccharide core biosynthesis.
